Reaction: Ulvan <-> Ulvan (SABIO-RK)

Formosa agariphila: Acting on polysaccharides (EC 4.2.2), BN863_22190 (T2KNC2). Source: Biochemical characterization of an ulvan lyase from the marine flavobacterium Formosa agariphila KMM 3901T (PMID 29948117).
  Ulvan => Ulvan + Ulvan; cofactor Ca2+; rate law Michaelis-Menten; recombinant; 25 °C; Km(Ulvan) 0.26 ± 0.06 mg/ml, concentration(unknown compound) 0.000123 mg/ml, concentration(Ulvan) 0.05 to 2 mg/ml, kcat 24.8 ± 1.7 s^-1
  Ulvan => Ulvan + Ulvan; cofactor Ca2+; rate law Michaelis-Menten; recombinant; 25 °C; Km(Ulvan) 0.75 ± 0.19 mg/ml, concentration(unknown compound) 0.000123 mg/ml, kcat 20.1 ± 2.2 s^-1, concentration(Ulvan) 0.05 to 2 mg/ml